C5orf24 (Homo sapiens): relations recorded in Comparative Toxicogenomics Database
Gene-to-gene relations here were derived automatically, often by joining two papers through a shared chemical. They need not mean that one gene acts on the other.

C5orf24 has its state changed by OGA.
C5orf24 is affected by FR900359 [PMID 37730182]; enzyme inhibitor [PMID 23301498].